irbl (ZFIN:ZDB-GENE-150701-2)
GO-CAM causal activity model. Organism: Danio rerio.

Annotated activities:
- cdh16 acts causally upstream of or within habituation [PMID 25754827]